PPFIBP2: innate immunity interactions
Curated in InnateDB. Organism: Homo sapiens.

- APP interacts with PPFIBP2 (physical association). protein array, PMID 21832049